Organism: Mus musculus
Source: CORUM 5.0

Subunits:
1. Kdm1a
2. Plod2

Complex: Kdm1a-Plod2 complex